2-deoxy-D-ribose 1-phosphate degradation in Thermotoga maritima (strain ATCC 43589 / DSM 3109 / JCM 10099 / NBRC 100826 / MSB8)

Class: Carbohydrate degradation

Sub-pathway: D-glyceraldehyde 3-phosphate and acetaldehyde from 2-deoxy-alpha-D-ribose 1-phosphate
Step 1 of 2: Phosphopentomutase, gene deoB (TM_0167), UniProt Q9WY14, EC 5.4.2.7
  2-deoxy-alpha-D-ribose 1-phosphate = 2-deoxy-D-ribose 5-phosphate [RHEA:27658]
  alpha-D-ribose 1-phosphate = D-ribose 5-phosphate [RHEA:18793]
  Cofactors: Mn(2+)
  Location: Cytoplasm
  Evidence for the pathway: by sequence model
Step 2 of 2: Deoxyribose-phosphate aldolase, gene deoC (TM_1559), UniProt Q9X1P5, EC 4.1.2.4
  2-deoxy-D-ribose 5-phosphate = D-glyceraldehyde 3-phosphate + acetaldehyde [RHEA:12821] PMID:17905878
  Location: Cytoplasm
  Function: Catalyzes a reversible aldol reaction between acetaldehyde and D-glyceraldehyde 3-phosphate to generate 2-deoxy-D-ribose 5-phosphate.
  Evidence for the pathway: by sequence model
